Regulon: STM1555 regulon
Species: Salmonella typhimurium LT2
Database: RegPrecise 3
Biological process: Sugar utilization
Regulator family: LacI
Regulator locus tag: STM1555
Regulog: STM1555 - Enterobacteriales
Regulator type: Transcription factor
Regulation mode: repressor
Size: 2 genes in 1 operons
Method: comparative genomics reconstruction; positions are relative to the first gene's start codon

Regulated operons:
Operon nhaX-malY
  Site: TCATGTAATCGGTTACATGG at -95 (score 6.7)
  nhaX (STM1556): Predicted sugar transporter, Na+/H+ antiporter family
  malY (STM1557): beta-cystathionase; Maltose regulon modulator
